ASPA: innate immunity interactions
Curated in InnateDB. Organism: Homo sapiens.

ASPA interacts with ACY3 (physical association). two hybrid, PMID 25416956